Activation of the Pro-survival Phosphatidylinositol 3-Kinase/AKT Pathway by Transforming Growth FactorB1 in Mesenchymal Cells Is Mediated by p38 MAPK-dependent Induction of an Autocrine Growth Factor
Activation of the Pro-survival Phosphatidylinositol 3-Kinase/AKT Pathway by Transforming Growth Factor-β1 in Mesenchymal Cells Is Mediated by p38 MAPK-dependent Induction of an Autocrine Growth Factor. Jeffrey C. Horowitz, et al. J Biol Chem. ;279(2):1359-1367. PMC1360222, Fig. 9

In the current study, we have demonstrated that TGF-β1 induces rapid activation of p38 MAPK followed by a more delayed activation of the PKB/Akt pathway in lung mesenchymal cells/fibroblasts. Activation of the PI3K/Akt pathway is mediated by p38 MAPK-dependent production of a putative growth factor(s) that functions in an autocrine/paracrine manner. Activation of the PI3K/Akt pathway is sufficient to confer a pro-survival/apoptosis-resistant phenotype to human mesenchymal cells/fibroblasts.

Candidate Homo sapiens genes, from OCR of the figure and alias matching: MAPK8, MAPK12, MAPK9, MAPK14, MAPK10, MAPK3, MAPK1, MAPK13, MAPK11, AKT1, AKT3, AKT2, TGFB1
